SLF exerts preventive effects in AD by activating the PI3K/AKT/GSK-3B signalling pathway
The seed of Litchi chinensis fraction ameliorates hippocampal neuronal injury in an Aβ25-35-induced Alzheimer’s disease rat model via the AKT/GSK-3β pathway. Yueshan Sun, et al. Pharm Biol. 2020;58(1):35-43. PMC6968628, F8

SLF exerts preventive effects in AD by activating the PI3K/AKT/GSK-3β signalling pathway.
